Unspecified-Ion-Or-Solute (cpd29618) in ModelSEED biochemistry

Formed in:
- Unspecified-Ion-Or-Solute [outside] <=> Unspecified-Ion-Or-Solute [inside] (rxn28607)